MNXR201956: reaction in the MetaNetX namespace

Reaction: H(+) (MNXM1) + CoA (MNXM727276) + piperyline (MNXM76945) = (E,E)-piperoyl-CoA (MNXM4193) + pyrrolidine (MNXM80032)
Mass and charge balanced.
Compounds:
- H(+) (MNXM1; mnx:PROTON), H, charge 1, SMILES [H+]
- CoA (MNXM727276; chebi:57287), C21H32N7O16P3S, charge -4, SMILES CC(C)(COP(=O)([O-])OP(=O)([O-])OC[C@H]1O[C@@H](N2C=NC3=C2N=CN=C3N)[C@H](O)[C@@H]1OP(=O)([O-])[O-])[C@@H](O)C(=O)NCCC(=O)NCCS
- piperyline (MNXM76945; chebi:9691), C16H17NO3, charge 0, SMILES O=C(/C=C/C=C/C1=CC=C2OCOC2=C1)N1CCCC1
- (E,E)-piperoyl-CoA (MNXM4193; chebi:57325), C33H40N7O19P3S, charge -4, SMILES CC(C)(COP(=O)([O-])OP(=O)([O-])OC[C@H]1O[C@@H](N2C=NC3=C2N=CN=C3N)[C@H](O)[C@@H]1OP(=O)([O-])[O-])[C@@H](O)C(=O)NCCC(=O)NCCSC(=O)/C=C/C=C/C1=CC2=C(C=C1)OCO2
- pyrrolidine (MNXM80032; chebi:52145), C4H10N, charge 1, SMILES C1CC[NH2+]C1

The same reaction in each source database:
- Rhea 73663: pyrrolidine + (E,E)-piperoyl-CoA = piperyline + CoA + H(+)
